Text mining of the figure suggests these Homo sapiens genes: FGF10, MAP2, MAPK1, EDNRA, GNA12, ROCK1, GNAS, NPR2, OMP, HRAS, DAO, RAC3, NOS3, BAD
Text mining of the figure suggests these Mus musculus genes: Fgf10, Map2, Mapk1, Ednra, Gna12, Rock1, Gnas, Cor, Npr2, Omp, Hras, sho, Dao, Ped, Rac3, Nos3, Bad

Caption: Transcriptomic analysis of Fgf10+/− versus control P3 lungs in NOX suggests that reduced Fgf10 expression could lead to vascular defects. KEGG pathway analysis of the expression of genes involved in (A) vascular smooth muscle cell contraction and (B) Vegf signalling pathway in Fgf10+/- versus control P3 lungs in NOX (n = 4 each). Note that 60.9% of the genes are affected for the (A) vascular smooth muscle cell contraction and 42.9% of the genes are affected for the (B) Vegf signalling pathway.
Paper: Impact of Fgf10 deficiency on pulmonary vasculature formation in a mouse model of bronchopulmonary dysplasia. Cho-Ming Chao, et al. Hum Mol Genet. 2019 May 1;28(9):1429-1444. PMC6466116, F5
Pathway figure: Transcriptomic analysis of Fgf10+/− versus control P3 lungs in NOX suggests that reduced Fgf10 expression could lead to vascular defects
